MNXR168638: reaction in the MetaNetX namespace

Reaction: 12-phosphooxy-(9E)-octadecenoate + H2O = 12-hydroxy-(9E)-octadecenoate + phosphate
Mass and charge balanced.

The same reaction in each source database:
- Rhea 45276: 12-phosphooxy-(9E)-octadecenoate + H2O = 12-hydroxy-(9E)-octadecenoate + phosphate
